Organism: Corynebacterium urealyticum (strain ATCC 43042 / DSM 7109)

Sub-pathway: glycine from L-serine
Step 1 of 1: Serine hydroxymethyltransferase, gene glyA (cu0604), UniProt B1VFM5, EC 2.1.2.1
  (6R)-5,10-methylene-5,6,7,8-tetrahydrofolate + glycine + H2O = (6S)-5,6,7,8-tetrahydrofolate + L-serine [RHEA:15481]
  Cofactors: pyridoxal 5'-phosphate
  Location: Cytoplasm
  Evidence for the pathway: by sequence model

Pathway: glycine biosynthesis (amino-acid biosynthesis) in Corynebacterium urealyticum (strain ATCC 43042 / DSM 7109).
